Hemicholinium 3
Rattus norvegicus, Comparative Toxicogenomics Database, MeSH D006426

Interactions in context:
- Nicotine affects the reaction [Hemicholinium 3 binds to SLC5A7 protein] (PMID 21633116)

Effects on cell and tissue processes:
- Hemicholinium 3 inhibits the reaction [Paraquat results in increased cell death], in Brain, Endothelial Cells, Cell Line (PMID 24105845)
- Hemicholinium 3 results in decreased choline transport, in Brain, Microvessels, Endothelial Cells, Cell Line (PMID 11406107)
- [Hemicholinium 3 results in decreased choline transport] which results in decreased uptake of Choline, in Brain, Microvessels, Endothelial Cells, Cell Line (PMID 11406107)
- Hemicholinium 3 inhibits the reaction [Nicardipine results in decreased regulation of blood pressure], in Blood Vessels (PMID 2448012)
- [Diazinon results in decreased xenobiotic transmembrane transport] which results in decreased uptake of Hemicholinium 3, in Neocortex (PMID 31251962)
- [Diazinon results in decreased xenobiotic transmembrane transport] which results in decreased uptake of Hemicholinium 3, in Hippocampus (PMID 31251962)
